# 11-cis retinol dehydrogenase (gene RDH5, UniProt Q92781, HMDBP00495, locus 12q13-q14); also called 11-cis RDH, 11-cis RoDH, 9-cis retinol dehydrogenase, 9cRDH

Organism: Homo sapiens
EC: 1.1.1.209, 1.1.1.315, 1.1.1.53
Location: Peripheral membrane protein; Membrane
General function: Involved in oxidoreductase activity
Specific function: Stereospecific 11-cis retinol dehydrogenase, which catalyzes the final step in the biosynthesis of 11-cis retinaldehyde, the universal chromophore of visual pigments. Also able to oxidize 9-cis-retinol and 13-cis-retinol, but not all-trans-retinol. Active in the presence of NAD as cofactor but not in the presence of NADP.
Domains: adh_short (PF00106)

## Reactions
11-cis-retinol-[retinal-binding-protein] + NAD = 11-cis-retinal-[retinol-binding-protein] + NADH (experimental data)

## Pathways
Retinol metabolism (map00830)

## Associated metabolites
11-cis-Retinaldehyde; Retinal; 11-cis-Retinol; Vitamin A; NAD; NADH; NADP

## Gene Ontology
Biological process: retinol metabolic process; visual perception; response to stimulus
Cellular component: endoplasmic reticulum lumen; membrane
Function: catalytic activity; oxidoreductase activity; binding
Molecular function: nucleotide binding; retinol dehydrogenase activity
Process: oxidation reduction; metabolic process

## References
PMID 15489334, PMID 8884265, PMID 10617778, PMID 10369264, PMID 11078852, PMID 11053295, PMID 11470705, PMID 12788147, PMID 12967826